RHEA:68364: 4-CDP-2-C-methyl-D-erythritol = 2-C-methyl-D-erythritol 3,4-cyclophosphate + CMP + H(+)

Left side:
- 4-CDP-2-C-methyl-D-erythritol [4-CDP-2-C-methyl-D-erythritol(2−)]: CHEBI:57823; formula C14H23N3O14P2, charge -2; SMILES C[C@](O)(CO)[C@H](O)COP(=O)([O-])OP(=O)([O-])OC[C@H]1O[C@@H](n2ccc(N)nc2=O)[C@H](O)[C@@H]1O
Right side:
- 2-C-methyl-D-erythritol 3,4-cyclophosphate [2-C-methyl-D-erythritol 3,4-cyclophosphate(1−)]: CHEBI:177365; formula C5H10O6P, charge -1; SMILES C[C@](O)(CO)[C@H]1COP(=O)([O-])O1
- CMP [cytidine 5'-monophosphate(2−)]: CHEBI:60377; formula C9H12N3O8P, charge -2; SMILES Nc1ccn([C@@H]2O[C@H](COP(=O)([O-])[O-])[C@@H](O)[C@H]2O)c(=O)n1
- H(+) [hydron]: CHEBI:15378; formula H, charge 1; SMILES [H+]
Reaction SMILES (left to right): C[C@](O)(CO)[C@H](O)COP(=O)([O-])OP(=O)([O-])OC[C@H]1O[C@@H](N2C=CC(N)=NC2=O)[C@H](O)[C@@H]1O>>C[C@](O)(CO)[C@H]1COP(=O)([O-])O1.NC1=NC(=O)N([C@@H]2O[C@H](COP(=O)([O-])[O-])[C@@H](O)[C@H]2O)C=C1.[H+]
Status: approved, chemically balanced.

Enzymes curated in Swiss-Prot (1 proteins, 1 organisms):
- Escherichia coli (strain K12): ispF, 2-C-methyl-D-erythritol 2,4-cyclodiphosphate synthase (P62617; experimental; PMID:10694574)

Literature: PMID:10694574
